Organism: Homo sapiens
Source: DisGeNet, disease

Members (38):
ACE, ACE2, ADIPOQ, AGT, ALB, ALPK1, AOC3, AXL, CCL2, CDKN1A, CNDP1, CNDP2, COL4A1, DGKH, ELMO1, FN1, GAS6, INS, KDR, KLK1, MDK, NFE2L2, NOS3, PON1, PPARG, PRKCE, RELA, SERPINE1, SOD2, TGFB1, TGFBI, TGFBR2, TINAG, TNFAIP1, TXNIP, VDAC1, VDAC2, VEGFA

Category: Nodular glomerulosclerosis